MNXR142980: Exchange reaction for beta glucan-taurodeoxycholic acid complex

Reaction: Beta glucan-taurodeoxycholic acid complex [side 1] = Beta glucan-taurodeoxycholic acid complex [side 2]
Mass and charge balanced. Transport between compartments.
Compounds:
- Beta glucan-taurodeoxycholic acid complex (MNXM164591; biggM:gltdechol)

The same reaction in each source database:
- BiGG EX_gltdechol_e (Exchange reaction for beta glucan-taurodeoxycholic acid complex): Beta glucan-taurodeoxycholic acid complex [model boundary] = Beta glucan-taurodeoxycholic acid complex [extracellular]
